Histidine metabolism (KEGG pathway; reactions matched in BKMS-react)

1. ATP + L-histidine + beta-alanine = ADP + phosphate + carnosine
   enzyme: carnosine synthase (EC 6.3.2.11) [Homo sapiens CARNS1; Mus musculus Carns1]
   note: natural substrates
   ids: KEGG R01164; MetaCyc CARNOSINE-SYNTHASE-RXN; BRENDA BR103
2. ATP + N(pi)-Methyl-L-histidine + beta-Alanine <=> ADP + Orthophosphate + beta-Alanyl-N(pi)-methyl-L-histidine
   enzyme: carnosine synthase (EC 6.3.2.11) [Homo sapiens CARNS1; Mus musculus Carns1]
   note: natural substrates
   ids: KEGG R03286
3. ATP + imidazole-4-acetate + 5-phosphoribosyl diphosphate + H2O = ADP + phosphate + 1-(5-phosphoribosyl)imidazole-4-acetate + diphosphate
   enzyme: imidazoleacetate-phosphoribosyldiphosphate ligase (EC 6.3.4.8)
   note: natural substrates
   ids: KEGG R04068; MetaCyc 6.3.4.8-RXN; BRENDA BR145
4. L-histidinol phosphate + H2O = L-histidinol + phosphate
   enzyme: histidinol-phosphatase (EC 3.1.3.15) [Saccharomyces cerevisiae S288C HIS2; Escherichia coli K-12 hisB; Arabidopsis thaliana HISN7; Bacillus subtilis subsp. subtilis str. 168 hisK]; acid phosphatase (EC 3.1.3.2) [Homo sapiens ACP7, ACP5, ACP1, ACP2, ACP3; Mus musculus Acp7, Acp5, Acp1, Acp2, Acp3; Saccharomyces cerevisiae S288C PHO3, PHO5, PHO11, PHO12, DIA3, LTP1; Escherichia coli K-12 aphA; Arabidopsis thaliana PAP10, PAP11, PAP12, PAP13, PAP15, PAP17, PAP18, PAP19, PAP20, PAP21, PAP22, PAP23]
   note: natural substrates
   ids: KEGG R03013; MetaCyc HISTIDPHOS-RXN; SABIO-RK 2863; BRENDA BR19199
5. L-histidinol phosphate + 2-oxoglutarate = 3-(imidazol-4-yl)-2-oxopropyl phosphate + L-glutamate
   enzyme: histidinol-phosphate transaminase (EC 2.6.1.9) [Saccharomyces cerevisiae S288C HIS5; Escherichia coli K-12 hisC; Arabidopsis thaliana HISN6A, HISN6B; Bacillus subtilis subsp. subtilis str. 168 hisC]
   note: natural substrates
   ids: KEGG R03243; MetaCyc HISTAMINOTRANS-RXN; SABIO-RK 3064; BRENDA BR47443
6. (S)-3-(5-oxo-4,5-dihydro-3H-imidazol-4-yl)propanoate + H2O = N-formimidoyl-L-glutamate + H+
   enzyme: imidazolonepropionase (EC 3.5.2.7) [Homo sapiens AMDHD1; Mus musculus Amdhd1; Bacillus subtilis subsp. subtilis str. 168 hutI]
   note: natural substrates
   ids: KEGG R02288; MetaCyc IMIDAZOLONEPROPIONASE-RXN; BRENDA BR19259
7. N-formimidoyl-L-aspartate + H2O = N-formyl-L-aspartate + NH3
   enzyme: formimidoylglutamate deiminase (EC 3.5.3.13); formimidoylaspartate deiminase (EC 3.5.3.5)
   note: natural substrates
   ids: KEGG R03188; MetaCyc FORMIMINOASPARTATE-DEIMINASE-RXN; BRENDA BR22729
8. 1-(5-phospho-beta-D-ribosyl)-ATP + H2O = 1-(5-phospho-beta-D-ribosyl)-AMP + diphosphate
   enzyme: phosphoribosyl-ATP diphosphatase (EC 3.6.1.31) [Saccharomyces cerevisiae S288C HIS4; Escherichia coli K-12 hisI; Arabidopsis thaliana HISN2; Bacillus subtilis subsp. subtilis str. 168 hisI]
   note: natural substrates
   ids: KEGG R04035; MetaCyc HISTPRATPHYD-RXN; BRENDA BR22771
9. 1-(5-phospho-beta-D-ribosyl)-ATP + diphosphate = ATP + 5-phospho-alpha-D-ribose 1-diphosphate
   enzyme: ATP phosphoribosyltransferase (EC 2.4.2.17) [Saccharomyces cerevisiae S288C HIS1; Escherichia coli K-12 hisG; Arabidopsis thaliana HISN1A, HISN1B; Bacillus subtilis subsp. subtilis str. 168 hisG]
   note: natural substrates
   ids: KEGG R01071; MetaCyc ATPPHOSPHORIBOSYLTRANS-RXN; BRENDA BR47479
10. (S)-3-(imidazol-5-yl)lactate + NAD+ = 3-(imidazol-5-yl)pyruvate + NADH + H+
   enzyme: no enzyme assigned; 3-(imidazol-5-yl)lactate dehydrogenase (EC 1.1.1.111); L-lactate dehydrogenase (EC 1.1.1.27) [Homo sapiens LDHAL6A, LDHAL6B, LDHA, LDHB, LDHC; Mus musculus Ldha, Ldhb, Ldhc; Bacillus subtilis subsp. subtilis str. 168 ldh]
   note: NADP+ (see R04186); natural substrates
   ids: KEGG R04185,R04876; MetaCyc IMILACTDEHYDROG-RXN_WOP,RXN-7572; BRENDA BR29177_WOP
11. 4-imidazoleacetate + NADH + H+ + O2 = 5-hydroxy-4-imidazoleacetate + NAD+ + H2O
   enzyme: imidazoleacetate 4-monooxygenase (EC 1.14.13.5)
   note: natural substrates
   ids: KEGG R04066; MetaCyc IMIDAZOLEACETATE-4-MONOOXYGENASE-RXN; BRENDA BR36766
12. D-erythro-1-(imidazol-4-yl)glycerol 3-phosphate = 3-(imidazol-4-yl)-2-oxopropyl phosphate + H2O
   enzyme: imidazoleglycerol-phosphate dehydratase (EC 4.2.1.19) [Saccharomyces cerevisiae S288C HIS3; Escherichia coli K-12 hisB; Arabidopsis thaliana HISN5A, HISN5B; Bacillus subtilis subsp. subtilis str. 168 hisB]
   note: natural substrates
   ids: KEGG R03457; MetaCyc IMIDPHOSDEHYD-RXN; BRENDA BR404
13. S-adenosyl-L-methionine + histamine = S-adenosyl-L-homocysteine + Ntau-methylhistamine
   enzyme: histamine N-methyltransferase (EC 2.1.1.8) [Homo sapiens HNMT; Mus musculus Hnmt]
   note: natural substrates
   ids: KEGG R02155; MetaCyc HISTAMINE-N-METHYLTRANSFERASE-RXN; SABIO-RK 2134; BRENDA BR40584
14. S-adenosyl-L-methionine + carnosine = S-adenosyl-L-homocysteine + anserine
   enzyme: carnosine N-methyltransferase (EC 2.1.1.22) [Homo sapiens CARNMT1; Mus musculus Carnmt1; Saccharomyces cerevisiae S288C YNL092W]
   note: natural substrates
   ids: KEGG R02144; MetaCyc CARNOSINE-N-METHYLTRANSFERASE-RXN; SABIO-RK 2129; BRENDA BR43889
15. 3 S-adenosyl-L-methionine + L-histidine = 3 S-adenosyl-L-homocysteine + hercynine
   enzyme: L-histidine Nalpha-methyltransferase (EC 2.1.1.44)
   note: three-step reaction (see R10523+R10524+R04436); natural substrates
   ids: KEGG R01169; MetaCyc RXN-14431; BRENDA BR50754
16. L-Histidine + S-Adenosyl-L-methionine <=> N(pi)-Methyl-L-histidine + S-Adenosyl-L-homocysteine
   enzyme:  (EC 2.1.1)
   note: natural substrates
   ids: KEGG R01159
17. 3-(5-oxo-4,5-dihydro-3H-imidazol-4-yl)propanoate = urocanate + H2O
   enzyme: urocanate hydratase (EC 4.2.1.49) [Homo sapiens UROC1; Mus musculus Uroc1; Bacillus subtilis subsp. subtilis str. 168 hutU]
   note: multi-step reaction   covalent intermediate with NAD+; natural substrates, multi-step reaction
   ids: KEGG R02914; MetaCyc UROCANATE-HYDRATASE-RXN; BRENDA BR428
18. H+ + H2O + 3-(5-oxo-4,5-dihydro-3H-imidazol-4-yl)propanoate = formyl-isoglutamine
   enzyme:  (EC SPONTANEOUS); spontaneous reaction (EC 0.0.0.0)
   note: non-enzymatic; natural substrates
   ids: KEGG R04282; MetaCyc RXN-7587; BRENDA BR52887
19. 3-(5-oxo-4,5-dihydro-3H-imidazol-4-yl)propanoate + H2O = 4-oxoglutaramate + formate + NH3
   enzyme:  (EC SPONTANEOUS); spontaneous reaction (EC 0.0.0.0)
   note: multi-step reaction   non-enzymatic   incomplete reaction; natural substrates, multi-step reaction
   ids: KEGG R04283; BRENDA BR52885
20. N1-[(5'-phosphoribulosyl)formimino]-5-aminoimidazole-4-carboxamido-1-beta-D-ribofuranosyl 5'-phosphate + L-glutamine = L-glutamate + D-erythro-1-(imidazol-4-yl)glycerol phosphate + 5-amino-1-(5-phospho-D-ribosyl)imidazole-4-carboxamide
   enzyme: imidazole glycerol phosphate synthase (EC 4.3.1.B2); imidazole glycerol-phosphate synthase (EC 4.3.2.10) [Saccharomyces cerevisiae S288C HIS7; Escherichia coli K-12 hisH, hisF; Arabidopsis thaliana HISN4; Bacillus subtilis subsp. subtilis str. 168 hisH, hisF];  (EC 2.4.2)
   note: two-step reaction (see R00256+R12152); natural substrates
   ids: KEGG R04558; MetaCyc GLUTAMIDOTRANS-RXN; SABIO-RK 4234; BRENDA BR51141,BR52465
21. N-(5'-Phospho-D-ribosylformimino)-5-amino-1-(5''-phospho-D-ribosyl)-4-imidazolecarboxamide = N-(5'-Phospho-D-1-ribulosylformimino)-5-amino-1-(5''-phospho-D-ribosyl)-4-imidazolecarboxamide
   enzyme: 1-(5-phosphoribosyl)-5-[(5-phosphoribosylamino)methylideneamino]imidazole-4-carboxamide isomerase (EC 5.3.1.16) [Saccharomyces cerevisiae S288C HIS6; Escherichia coli K-12 hisA; Arabidopsis thaliana HISN3; Bacillus subtilis subsp. subtilis str. 168 hisA]
   note: natural substrates
   ids: KEGG R04640; MetaCyc PRIBFAICARPISOM-RXN; SABIO-RK 4302; BRENDA BR225,BS1029
22. 5-formimidoyltetrahydrofolate + L-glutamate = tetrahydrofolate + N-formimidoyl-L-glutamate
   enzyme: glutamate formimidoyltransferase (EC 2.1.2.5) [Homo sapiens FTCD; Mus musculus Ftcd; Arabidopsis thaliana FTCD-L]
   note: natural substrates
   ids: KEGG R02287; MetaCyc GLUTAMATE-FORMIMINOTRANSFERASE-RXN; SABIO-RK 2252; BRENDA BR43944,BS451911
23. N-carbamoyl-L-glutamic acid + H2O = L-glutamic acid + CO2 + NH3
   enzyme: N-carbamoyl-L-amino-acid hydrolase (EC 3.5.1.87)
   note: natural substrates
   ids: KEGG R00254; BRENDA BS190003
24. acetyl-CoA + histamine = CoA + N-acetylhistamine
   enzyme:  (EC 2.3.1); arylamine N-acetyltransferase (EC 2.3.1.5) [Homo sapiens NAT1, NAT2; Mus musculus Nat1, Nat2, Nat3; Escherichia coli K-12 nhoA]; diamine N-acetyltransferase (EC 2.3.1.57) [Homo sapiens KAT2B, SAT1, SAT2; Mus musculus Kat2b, Sat1, Sat2; Escherichia coli K-12 speG; Bacillus subtilis subsp. subtilis str. 168 bltD, paiA]; aralkylamine N-acetyltransferase (EC 2.3.1.87) [Homo sapiens AANAT; Mus musculus Aanat; Saccharomyces cerevisiae S288C IAT4; Arabidopsis thaliana SNAT2, NSI]
   note: natural substrates
   ids: KEGG R02152; BRENDA BS320966
25. 1-methylhistamine + H2O + O2 = 1-methyl-1H-imidazol-4-ylacetaldehyde + NH3 + H2O2
   enzyme: diamine oxidase (EC 1.4.3.22) [Homo sapiens AOC1; Mus musculus Aoc1]; monoamine oxidase (EC 1.4.3.4) [Homo sapiens MAOA, MAOB; Mus musculus Maoa, Maob]
   note: natural substrates
   ids: KEGG R04674; BRENDA BS387013
26. Hydantoin-5-propionate + Hydrogen peroxide <=> 4-Imidazolone-5-propanoate + Oxygen + H2O
   enzyme:  (EC 1.14.13);  (EC 1.17.3); xanthine oxidase (EC 1.17.3.2) [Homo sapiens XDH; Mus musculus Xdh]
   note: natural substrates
   ids: KEGG R00069; MetaCyc IMIDHYD-RXN
27. Hydantoin-5-propionate + H2O <=> N-Carbamyl-L-glutamate
   enzyme: no enzyme assigned
   note: natural substrates
   ids: KEGG R04875
28. N-Formimino-L-aspartate <=> 4-Imidazolone-5-acetate + H2O
   enzyme:  (EC 3.5.2)
   note: natural substrates
   ids: KEGG R04214
29. Imidazol-5-yl-pyruvate <=> Imidazole-4-acetaldehyde + CO2
   enzyme: no enzyme assigned
   note: unclear reaction; natural substrates
   ids: KEGG R04874
30. Ergothioneine <=> Thiourocanic acid + Trimethylamine
   enzyme: no enzyme assigned
   note: ergothionase; natural substrates
   ids: KEGG R04877
31. Formylisoglutamine + H2O <=> Isoglutamine
   enzyme: no enzyme assigned
   note: natural substrates
   ids: KEGG R04879
32. Methylimidazole acetaldehyde + NAD+ + H2O <=> Methylimidazoleacetic acid + NADH + H+
   enzyme: aldehyde dehydrogenase [NAD(P)+] (EC 1.2.1.5) [Homo sapiens ALDH3A1, ALDH3B1; Mus musculus Aldh3a1, Aldh3b1; Saccharomyces cerevisiae S288C ALD4]
   note: natural substrates
   ids: KEGG R04996
33. carnosine + H2O = beta-Ala + His
   enzyme: beta-peptidyl aminopeptidase (EC 3.4.11.25); cytosol nonspecific dipeptidase (EC 3.4.13.18) [Homo sapiens CNDP2; Mus musculus Cndp2; Escherichia coli K-12 pepD]; beta-Ala-His dipeptidase (EC 3.4.13.20) [Homo sapiens CNDP1; Mus musculus Cndp1]; Xaa-methyl-His dipeptidase (EC 3.4.13.5)
   note: natural substrates
   ids: KEGG R01166; MetaCyc 3.4.13.20-RXN; SABIO-RK 1404; BRENDA BS361505
34. 1-(5-Phosphoribosyl)imidazole-4-acetate + H2O <=> (1-Ribosylimidazole)-4-acetate + Orthophosphate
   enzyme: no enzyme assigned
   note: natural substrates
   ids: KEGG R04479
35. L-histidinol + NAD+ = L-histidinal + NADH + H+
   enzyme: no enzyme assigned; histidinol dehydrogenase (EC 1.1.1.23) [Saccharomyces cerevisiae S288C HIS4; Escherichia coli K-12 hisD; Arabidopsis thaliana HISN8; Bacillus subtilis subsp. subtilis str. 168 hisD]
   note: first step of two-step reaction (R01158, R03012+R01163)   subsequently R01163; This subreaction of |FRAME: RXN-8001| is reversible per |CITS: [8037463]|.; natural substrates
   ids: KEGG R03012; MetaCyc HISTOLDEHYD-RXN; BRENDA BS371011
36. N-formimidoyl-L-glutamate + H2O = N-formyl-L-glutamate + NH3
   enzyme: formimidoylglutamate deiminase (EC 3.5.3.13)
   note: natural substrates
   ids: KEGG R02286; MetaCyc FORMIMINOGLUTAMATE-DEIMINASE-RXN; SABIO-RK 2251; BRENDA BR22723
37. N-formimidoyl-L-glutamate + H2O = L-glutamate + formamide
   enzyme: formimidoylglutamase (EC 3.5.3.8) [Bacillus subtilis subsp. subtilis str. 168 hutG]
   note: natural substrates
   ids: KEGG R02285; MetaCyc FORMIMINOGLUTAMASE-RXN; BRENDA BR26109
38. N-formyl-L-aspartate + H2O = formate + L-aspartate
   enzyme: aspartoacylase (EC 3.5.1.15) [Homo sapiens ASPA; Mus musculus Aspa]; formylaspartate deformylase (EC 3.5.1.8)
   note: natural substrates
   ids: KEGG R00526; MetaCyc FORMYLASPARTATE-DEFORMYLASE-RXN; BRENDA BR22713
39. 1-(5-phospho-beta-D-ribosyl)-AMP + H2O = 1-(5-phospho-beta-D-ribosyl)-5-[(5-phospho-beta-D-ribosylamino)methylideneamino]imidazole-4-carboxamide
   enzyme: phosphoribosyl-AMP cyclohydrolase (EC 3.5.4.19) [Saccharomyces cerevisiae S288C HIS4; Escherichia coli K-12 hisI; Arabidopsis thaliana HISN2; Bacillus subtilis subsp. subtilis str. 168 hisI]
   note: natural substrates
   ids: KEGG R04037; MetaCyc HISTCYCLOHYD-RXN; BRENDA BR26113
40. anserine + H2O = beta-Ala + 1-methylhistidine
   enzyme: beta-Ala-His dipeptidase (EC 3.4.13.20) [Homo sapiens CNDP1; Mus musculus Cndp1]; Xaa-methyl-His dipeptidase (EC 3.4.13.5)
   note: natural substrates
   ids: KEGG R03288; MetaCyc X-METHYL-HIS-DIPEPTIDASE-RXN; BRENDA BS36422
41. H2O + 4-oxoglutaramate = 2-oxoglutarate + NH3 + H+
   enzyme:  (EC SPONTANEOUS); spontaneous reaction (EC 0.0.0.0)
   note: non-enzymatic hydrolysis; natural substrates
   ids: KEGG R00270; MetaCyc RXN-7594; BRENDA BR52884
42. Imidazole-4-acetaldehyde + NAD+ + H2O <=> Imidazole-4-acetate + NADH + H+
   enzyme: aldehyde dehydrogenase (NAD+) (EC 1.2.1.3) [Homo sapiens ALDH1A1, ALDH1B1, ALDH3A2, ALDH3B2, ALDH7A1, ALDH9A1, ALDH2; Mus musculus Aldh1a1, Aldh1a7, Aldh1b1, Aldh3a2, Aldh3b2, Aldh3b3, Aldh7a1, Aldh9a1, Aldh2; Saccharomyces cerevisiae S288C ALD2, ALD3, HFD1; Arabidopsis thaliana ALDH22A1, ALDH2B4, ALDH2B7, ALDH2C4, ALDH3F1, ALDH3H1, ALDH3I1, ALDH7B4; Bacillus subtilis subsp. subtilis str. 168 ywdH, aldX, dhaS, aldY]
   note: natural substrates
   ids: KEGG R04065; MetaCyc RXN-10089; SABIO-RK 3798
43. L-histidinal + NAD+ + H2O = L-histidine + NADH + H+
   enzyme: no enzyme assigned; histidinol dehydrogenase (EC 1.1.1.23) [Saccharomyces cerevisiae S288C HIS4; Escherichia coli K-12 hisD; Arabidopsis thaliana HISN8; Bacillus subtilis subsp. subtilis str. 168 hisD]
   note: second step of two-step reaction (R01158, R03012+R01163)   following after R03012; This subreaction of |FRAME: RXN-8001| is physiologically irreversible per |CITS: [8037463]|.; natural substrates
   ids: KEGG R01163; MetaCyc HISTALDEHYD-RXN; BRENDA BS187855
44. N-formyl-L-glutamate + H2O = formate + L-glutamate
   enzyme: N-formylglutamate deformylase (EC 3.5.1.68); formylaspartate deformylase (EC 3.5.1.8)
   note: natural substrates
   ids: KEGG R00525; MetaCyc N-FORMYLGLUTAMATE-DEFORMYLASE-RXN; BRENDA BR22707
45. L-histidine + 2-oxoglutarate = (imidazol-5-yl)pyruvate + L-glutamate
   enzyme: tryptophan transaminase (EC 2.6.1.27) [Arabidopsis thaliana ISS1, TAA1, TAR1, TAR2]; histidine transaminase (EC 2.6.1.38); 2-aminoadipate transaminase (EC 2.6.1.39) [Homo sapiens AADAT; Mus musculus Aadat; Saccharomyces cerevisiae S288C ARO8]; tyrosine transaminase (EC 2.6.1.5) [Homo sapiens TAT; Mus musculus Tat; Arabidopsis thaliana ISS1, TAT]; aromatic-amino-acid transaminase (EC 2.6.1.57) [Saccharomyces cerevisiae S288C ARO8, ARO9; Escherichia coli K-12 tyrB]; kynurenine-oxoglutarate transaminase (EC 2.6.1.7) [Homo sapiens AADAT, GOT2, KYAT1, KYAT3; Mus musculus Aadat, Got2, Kyat1, Kyat3; Saccharomyces cerevisiae S288C ARO9, BNA3]; histidinol-phosphate transaminase (EC 2.6.1.9) [Saccharomyces cerevisiae S288C HIS5; Escherichia coli K-12 hisC; Arabidopsis thaliana HISN6A, HISN6B; Bacillus subtilis subsp. subtilis str. 168 hisC]
   note: natural substrates
   ids: KEGG R01161; MetaCyc HISTTRANSAM-RXN; BRENDA BR47688
46. L-histidine = histamine + CO2
   enzyme: histidine decarboxylase (EC 4.1.1.22) [Homo sapiens HDC; Mus musculus Hdc]; phenylalanine decarboxylase (EC 4.1.1.53)
   note: natural substrates
   ids: KEGG R01167; MetaCyc HISTIDINE-DECARBOXYLASE-RXN; SABIO-RK 1405; BRENDA BR283
47. L-histidine = urocanate + NH3
   enzyme: histidine ammonia-lyase (EC 4.3.1.3) [Homo sapiens HAL; Mus musculus Hal; Bacillus subtilis subsp. subtilis str. 168 hutH]
   note: natural substrates
   ids: KEGG R01168; MetaCyc HISTIDINE-AMMONIA-LYASE-RXN; SABIO-RK 11319,1406; BRENDA BR3425
48. histamine + H2O + O2 = (imidazol-4-yl)acetaldehyde + NH3 + H2O2
   enzyme: putrescine oxidase (EC 1.4.3.10); primary-amine oxidase (EC 1.4.3.21) [Homo sapiens AOC2, AOC3, MAOA, MAOB; Mus musculus Aoc2, Aoc3, Maoa, Maob; Escherichia coli K-12 tynA; Arabidopsis thaliana At1g31672, AO1, CuAOalpha2, CuAOalpha3, CuAOgamma1, CuAOgamma2, CuAOzeta]; diamine oxidase (EC 1.4.3.22) [Homo sapiens AOC1; Mus musculus Aoc1]; monoamine oxidase (EC 1.4.3.4) [Homo sapiens MAOA, MAOB; Mus musculus Maoa, Maob]
   note: natural substrates
   ids: KEGG R02150; MetaCyc RXN-9600; SABIO-RK 2130; BRENDA BR48925
Gene names in square brackets are Swiss-Prot proteins with that EC number.